Text mining of the figure suggests these Homo sapiens genes: EPO, JAK2, EPOR
Text mining of the figure suggests these Mus musculus genes: Epo, Jak2, ras, Epor

Caption: Molecular mechanisms of Epo action. (A) After hypoxia, the production of HIF determines an augmented synthesis of Epo which binds to its transmembrane receptor EpoR. The cytoplasmic tail of the Epo-EpoR complex phosphorylates JAK2, which activates a complex cascade of signalling pathways. The activation of PI3K/AKT pathway leads to the increase of eNOS activity in endothelial cells, determining augmented levels of NO and cerebral vasodilation. PI3K/AKT, together with NF-kb, STAT-5 and RAS pathways, reduces inflammation, oxidation and apoptosis acting both at nuclear and intramitochondrial levels. Moreover, MAPK and PKC mediated mechanisms promote neurogenesis and angiogenesis in damaged tissues. Neurogenesis, especially oligodendrogenesis, facilitates the process of remyelination and axonal repair, while angiogenesis permits flow restoration and migration of neuronal progenitors in the ischemic areas. The erythropoietic effect of Epo-EpoR binding is an additional antioxidant mechanism, increasing iron utilization resulting in a lower iron oxidant potential. JAK-2: Janus-tyrosine-kinase-2; PI3K: phosphoinositide 3-kinase; AKT: v-akt murine thymoma viral oncogene homolog; eNOS: endothelial nitric oxide synthase; NO: nitric oxide; NF-kb: nuclear factor kappa-light-chain-enhancer of activated B cells; STAT-5: signal transducer and activator of transcription 5; RAS: rat sarcoma; MAPK: mitogen-activated protein kinase; PKC: protein kinase C. (B) Mechanisms promoted and inhibited following Epo treatment. Epo has shown anti-apoptotic [,,], antioxidant [,,] and anti-inflammatory properties [,,,,]. Epo promotes angiogenesis [,,], oligodendrogenesis, neuronal progenitors migration in the ischemic areas (Wang et al., 2004; Ohab et al., 2006; Li et al., 2007) and neurogenesis [,,,].
Paper: Erythropoietin as a Neuroprotective Drug for Newborn Infants: Ten Years after the First Use. Serafina Perrone, et al. Antioxidants (Basel). 2022 Apr;11(4):652. PMC9031072, F2
Pathway figure: Erythropoietin as a Neuroprotective Drug for Newborn Infants: Ten Years after the First Use
